MNXR195408: Myo-inositol 1-phosphatase

Reaction: myo-inositol + phosphate = 1D-myo-inositol 1-phosphate + H2O
Mass and charge balanced.
Compounds:
- myo-inositol (MNXM1105941; chebi:17268), C6H12O6, charge 0, SMILES O[C@H]1[C@H](O)[C@@H](O)[C@H](O)[C@@H](O)[C@H]1O
- phosphate (MNXM9; chebi:43474), HO4P, charge -2, SMILES [H]OP(=O)([O-])[O-]
- 1D-myo-inositol 1-phosphate (MNXM1364687; chebi:58433), C6H11O9P, charge -2, SMILES O=P([O-])([O-])O[C@@H]1[C@H](O)[C@H](O)[C@@H](O)[C@H](O)[C@H]1O
- H2O (WATER; mnx:WATER), H2O, charge 0, SMILES [H]O[H]
EC numbers: 3.1.3.25 (inositol-phosphate phosphatase)

The same reaction in each source database:
- BiGG MI1PP (Myo-inositol 1-phosphatase): Myo-Inositol + Phosphate = H2O H2O + 1D-myo-Inositol 1-phosphate
- BiGG MI1PP_1 (Myo-inositol 1-phosphatase): H+ + Myo-Inositol + Phosphate = H2O H2O + 1D-myo-Inositol 1-phosphate
- KEGG R01185 (1D-myo-inositol 1-phosphate phosphohydrolase): Inositol 1-phosphate + H2O <=> myo-Inositol + Orthophosphate
- MetaCyc RXN0-5408: H2O + 1D-myo-inositol 1-monophosphate => myo-inositol + phosphate
- Rhea 27670: 1D-myo-inositol 1-phosphate + H2O = myo-inositol + phosphate
- ModelSEED rxn00881 (1D-myo-Inositol 1-phosphate phosphohydrolase; Myo-inositol-1(or 4)-monophosphatase; Myo-inositol-1-phosphatase; R01185; myo-Inositol 1-phosphate phosphahydrolase; myo-inositol 1-phosphatase): H2O + Inositol 1-phosphate = Phosphate + L-Inositol
- ModelSEED rxn28168 (Myo-inositol-1(or 4)-monophosphatase; 1D-myo-Inositol 1-phosphate phosphohydrolase; Myo-inositol-1-phosphatase; RXN0-5408.d; myo-Inositol 1-phosphate phosphahydrolase; myo-inositol 1-phosphatase): H2O + Inositol 1-phosphate = Phosphate + L-Inositol
- ModelSEED rxn30897 (RXN-7252; 1D-myo-Inositol 1-phosphate phosphohydrolase; Myo-inositol-1(or 4)-monophosphatase; Myo-inositol-1-phosphatase; myo-Inositol 1-phosphate phosphahydrolase; myo-inositol 1-phosphatase; reac_923): H2O + Inositol 1-phosphate = Phosphate + L-Inositol
- VMH MI1PP: Water + 1D-myo-inositol 1-phosphate(2-) => hydrogenphosphate + myo-inositol
